Polypeptide chain elongation in Arthrobacter sp. (strain FB24)

Class: Protein biosynthesis

Member: Elongation factor P, gene efp (Arth_2270), UniProt A0JX80
  Location: Cytoplasm
  Function: Involved in peptide bond synthesis. Stimulates efficient translation and peptide-bond synthesis on native or reconstituted 70S ribosomes in vitro. Probably functions indirectly by altering the affinity of the ribosome for aminoacyl-tRNA, thus increasing their reactivity as acceptors for peptidyl transferase.
  Evidence for the pathway: by sequence model
